Genetic defects in the sphingolipid degradation pathway and their effects on microglia in neurodegenerative disease
Genetic defects in the sphingolipid degradation pathway and their effects on microglia in neurodegenerative disease. Maria L. Allende, et al. Cell Signal. ;78:109879-109879. PMC7775721, F1

Disorders resulting from mutational defects in the lysosomal sphingolipid degradation pathway. Oligosaccharide structures are illustrated by colored symbols. Substrate names are presented in gray rounded boxes, genes are presented in green text, and disorders are presented in boxed red arrows. An asterisk (*) identifies a disease predisposition associated with a gene variant.

Automatic matches of the figure's words to Homo sapiens gene names (unchecked): GLB1, HEXA, HEXB, GBA1, ASAH1, ARSA, GALC, NPC1, NPC2, SMPD1
Automatic matches of the figure's words to Mus musculus gene names (unchecked): Glb1, Hexa, Hexb, Gba1, Asah1, Arsa, Galc, Npc1, Npc2, Smpd1
